nabilone
Homo sapiens, Comparative Toxicogenomics Database, MeSH C011941

Nabilone binds to protein:
- CNR2 (PMID 21871882)
